Pathway: CTP biosynthesis via de novo pathway
Organism: Prochlorococcus marinus (strain MIT 9303)

Class: Pyrimidine metabolism

Sub-pathway: UDP from UMP (UMPK route)
Step 1 of 1: Uridylate kinase, gene pyrH (P9303_07621), UniProt A2C7Q3, EC 2.7.4.22
  UMP + ATP = UDP + ADP [RHEA:24400]
  Regulation: Inhibited by UTP.
  Location: Cytoplasm
  Evidence for the pathway: by sequence model

Sub-pathway: CTP from UDP
Step 2 of 2: CTP synthase, gene pyrG (P9303_29581), UniProt A2CDX8, EC 6.3.4.2
  UTP + L-glutamine + ATP + H2O = CTP + L-glutamate + ADP + phosphate + 2 H(+) [RHEA:26426]
  L-glutamine + H2O = L-glutamate + NH4(+) [RHEA:15889]
  UTP + NH4(+) + ATP = CTP + ADP + phosphate + 2 H(+) [RHEA:16597]
  Regulation: Allosterically activated by GTP, when glutamine is the substrate; GTP has no effect on the reaction when ammonia is the substrate. The allosteric effector GTP functions by stabilizing the protein conformation that binds the tetrahedral intermediate(s) formed during glutamine hydrolysis. Inhibited by the product CTP, via allosteric rather than competitive inhibition.
  Evidence for the pathway: by sequence model
